Organism: Herpetosiphon aurantiacus (strain ATCC 23779 / DSM 785 / 114-95)

Sub-pathway: alpha-ribazole from 5,6-dimethylbenzimidazole
Step 1 of 2: Nicotinate-nucleotide--dimethylbenzimidazole phosphoribosyltransferase, gene cobT (Haur_3263), UniProt A9B732, EC 2.4.2.21
  5,6-dimethylbenzimidazole + nicotinate beta-D-ribonucleotide = alpha-ribazole 5'-phosphate + nicotinate + H(+) [RHEA:11196]
  Function: Catalyzes the synthesis of alpha-ribazole-5'-phosphate from nicotinate mononucleotide (NAMN) and 5,6-dimethylbenzimidazole (DMB).
  Evidence for the pathway: by sequence model

Pathway: alpha-ribazole biosynthesis (nucleoside biosynthesis) in Herpetosiphon aurantiacus (strain ATCC 23779 / DSM 785 / 114-95).
